Organism: Mus musculus
Source: miRTarBase
Content: experimentally tested microRNA to target interactions; genes are those of the organism named

Weak evidence from HITS-CLIP聽, PMID 24038734 (1):
Pck1

microRNA: hsa-miR-1277-5p
